YALI0_B21582g regulon (part 2 of 2)
Yarrowia lipolytica CLIB122, YEASTRACT+

Systematic name: YALI0_B21582g
Targets: 2141 genes: 1 with DNA binding evidence, 2141 with expression evidence, 1 with both
Sign: positive means that the factor raises the gene's expression

YALI0_E29227g, YALI0_E29271g, YALI0_E29535g, YALI0_E29975g, YALI0_E30657g, YALI0_E31603g, YALI0_E31735g, YALI0_E32035g, YALI0_E32065g, YALI0_E32109g, YALI0_E32417g, YALI0_E32483g, YALI0_E32967g, YALI0_E32989g, YALI0_E33231g, YALI0_E33363g, YALI0_E33429g, YALI0_E33517g, YALI0_E33693g, YALI0_E33825g, YALI0_E33891g, YALI0_E34045g, YALI0_E34265g, YALI0_E34441g, YALI0_E34463g,
YALI0_E34529g, YALI0_E34540g, YALI0_E34749g, YALI0_E35112g, YALI0_F00154g, YALI0_F00484g, YALI0_F00682g, YALI0_F00858g, YALI0_F00968g, YALI0_F01056g, YALI0_F01210g, YALI0_F01408g, YALI0_F01474g, YALI0_F01562g, YALI0_F01606g, YALI0_F01672g, YALI0_F01738g, YALI0_F01837g, YALI0_F02046g, YALI0_F02101g, YALI0_F02255g, YALI0_F02277g, YALI0_F02299g, YALI0_F02365g, YALI0_F02497g,
YALI0_F02849g, YALI0_F03179g, YALI0_F03344g, YALI0_F03366g, YALI0_F03432g, YALI0_F03542g, YALI0_F04169g, YALI0_F04191g, YALI0_F04213g, YALI0_F04378g, YALI0_F04576g, YALI0_F04598g, YALI0_F04664g, YALI0_F04818g, YALI0_F05016g, YALI0_F05500g, YALI0_F05588g, YALI0_F06292g, YALI0_F06886g, YALI0_F07018g, YALI0_F07689g, YALI0_F07777g, YALI0_F08085g, YALI0_F08195g, YALI0_F08613g,
YALI0_F08833g, YALI0_F08855g, YALI0_F08899g, YALI0_F08943g, YALI0_F09053g, YALI0_F09075g, YALI0_F09251g, YALI0_F09581g, YALI0_F09691g, YALI0_F09746g, YALI0_F10054g, YALI0_F10076g, YALI0_F10725g, YALI0_F10857g, YALI0_F11253g, YALI0_F11297g, YALI0_F11319g, YALI0_F11341g, YALI0_F11385g, YALI0_F11605g, YALI0_F11737g, YALI0_F12067g, YALI0_F12287g, YALI0_F12573g, YALI0_F12617g,
YALI0_F12749g, YALI0_F12793g, YALI0_F13497g, YALI0_F13739g, YALI0_F14575g, YALI0_F15411g, YALI0_F15873g, YALI0_F15895g, YALI0_F16159g, YALI0_F16357g, YALI0_F16665g, YALI0_F16896g, YALI0_F16940g, YALI0_F17182g, YALI0_F17468g, YALI0_F17820g, YALI0_F17886g, YALI0_F17908g, YALI0_F18084g, YALI0_F18502g, YALI0_F18722g, YALI0_F19096g, YALI0_F19162g, YALI0_F19448g, YALI0_F19470g,
YALI0_F19580g, YALI0_F19800g, YALI0_F19866g, YALI0_F20020g, YALI0_F20834g, YALI0_F20878g, YALI0_F21835g, YALI0_F22099g, YALI0_F22165g, YALI0_F22187g, YALI0_F22231g, YALI0_F22363g, YALI0_F22473g, YALI0_F22693g, YALI0_F22847g, YALI0_F23177g, YALI0_F23199g, YALI0_F23287g, YALI0_F23309g, YALI0_F23573g, YALI0_F23727g, YALI0_F23991g, YALI0_F24387g, YALI0_F24431g, YALI0_F24585g,
YALI0_F24651g, YALI0_F24673g, YALI0_F24783g, YALI0_F25091g, YALI0_F25135g, YALI0_F25179g, YALI0_F25443g, YALI0_F25465g, YALI0_F25487g, YALI0_F25509g, YALI0_F25619g, YALI0_F25707g, YALI0_F25839g, YALI0_F26081g, YALI0_F26279g, YALI0_F26499g, YALI0_F26543g, YALI0_F26565g, YALI0_F26785g, YALI0_F26807g, YALI0_F26895g, YALI0_F26917g, YALI0_F27159g, YALI0_F27203g, YALI0_F27225g,
YALI0_F27247g, YALI0_F27269g, YALI0_F27313g, YALI0_F27379g, YALI0_F27423g, YALI0_F27709g, YALI0_F27775g, YALI0_F28369g, YALI0_F29337g, YALI0_F29359g, YALI0_F29887g, YALI0_F29909g, YALI0_F29975g, YALI0_F30327g, YALI0_F30481g, YALI0_F30613g, YALI0_F30657g, YALI0_F30679g, YALI0_F31119g, YALI0_F31273g, YALI0_F31515g, YALI0_F31735g, YALI0_F32065g

RNA-seq - wt vs TF overexpression (indirect evidence; PMID 31321487). Strain PO1a. Condition: YNDC7 medium. Genes positively regulated (530):
YALI0_A00110g, YALI0_A00176g, YALI0_A00212g, YALI0_A00374g, YALI0_A00418g, YALI0_A00572g, YALI0_A01133g, YALI0_A01848g, YALI0_A02244g, YALI0_A03421g, YALI0_A03597g, YALI0_A03817g, YALI0_A04323g, YALI0_A05203g, YALI0_A05951g, YALI0_A06589g, YALI0_A07425g, YALI0_A08165g, YALI0_A08195g, YALI0_A08217g, YALI0_A08448g, YALI0_A08734g, YALI0_A09284g, YALI0_A09768g, YALI0_A10483g,
YALI0_A10967g, YALI0_A11220g, YALI0_A11473g, YALI0_A11561g, YALI0_A11649g, YALI0_A11781g, YALI0_A12573g, YALI0_A12705g, YALI0_A13497g, YALI0_A14861g, YALI0_A14883g, YALI0_A15103g, YALI0_A15125g, YALI0_A15378g, YALI0_A15488g, YALI0_A15576g, YALI0_A17149g, YALI0_A17237g, YALI0_A17666g, YALI0_A17875g, YALI0_A18183g, YALI0_A18315g, YALI0_A18469g, YALI0_A18524g, YALI0_A19624g,
YALI0_A20152g, YALI0_A20438g, YALI0_A20548g, YALI0_A20944g, YALI0_A21120g, YALI0_A21131g, YALI0_B00374g, YALI0_B01210g, YALI0_B01298g, YALI0_B02596g, YALI0_B02794g, YALI0_B03575g, YALI0_B03916g, YALI0_B04004g, YALI0_B04774g, YALI0_B04906g, YALI0_B05434g, YALI0_B05478g, YALI0_B06028g, YALI0_B06160g, YALI0_B06248g, YALI0_B06391g, YALI0_B06688g, YALI0_B06787g, YALI0_B06919g,
YALI0_B07051g, YALI0_B07645g, YALI0_B07755g, YALI0_B08030g, YALI0_B08052g, YALI0_B08690g, YALI0_B09009g, YALI0_B09427g, YALI0_B09449g, YALI0_B09955g, YALI0_B10087g, YALI0_B10109g, YALI0_B10175g, YALI0_B10384g, YALI0_B10626g, YALI0_B10846g, YALI0_B10956g, YALI0_B11858g, YALI0_B11902g, YALI0_B12188g, YALI0_B12606g, YALI0_B13354g, YALI0_B13838g, YALI0_B15488g, YALI0_B15950g,
YALI0_B15972g, YALI0_B16170g, YALI0_B16412g, YALI0_B16588g, YALI0_B16852g, YALI0_B17028g, YALI0_B17160g, YALI0_B17204g, YALI0_B17556g, YALI0_B17776g, YALI0_B17864g, YALI0_B18216g, YALI0_B18744g, YALI0_B18788g, YALI0_B18854g, YALI0_B19008g, YALI0_B19096g, YALI0_B19228g, YALI0_B19316g, YALI0_B19756g, YALI0_B19844g, YALI0_B19866g, YALI0_B20284g, YALI0_B20306g, YALI0_B20328g,
YALI0_B20350g, YALI0_B20768g, YALI0_B21472g, YALI0_B21494g, YALI0_B21582g, YALI0_B21626g, YALI0_B21670g, YALI0_B21714g, YALI0_B21824g, YALI0_B22506g, YALI0_B22748g, YALI0_B22792g, YALI0_B22990g, YALI0_B23452g, YALI0_C00297g, YALI0_C00627g, YALI0_C00847g, YALI0_C00869g, YALI0_C01067g, YALI0_C01199g, YALI0_C01419g, YALI0_C01485g, YALI0_C01782g, YALI0_C02431g, YALI0_C02827g,
YALI0_C02981g, YALI0_C03025g, YALI0_C03608g, YALI0_C03696g, YALI0_C04026g, YALI0_C04048g, YALI0_C04136g, YALI0_C04323g, YALI0_C04730g, YALI0_C05236g, YALI0_C05511g, YALI0_C05709g, YALI0_C06017g, YALI0_C06105g, YALI0_C06127g, YALI0_C06259g, YALI0_C06424g, YALI0_C06534g, YALI0_C06754g, YALI0_C06908g, YALI0_C07194g, YALI0_C07546g, YALI0_C07590g, YALI0_C07744g, YALI0_C08283g,
YALI0_C08349g, YALI0_C08415g, YALI0_C08473g, YALI0_C08833g, YALI0_C08899g, YALI0_C08965g, YALI0_C09119g, YALI0_C09240g, YALI0_C09284g, YALI0_C09372g, YALI0_C09482g, YALI0_C09504g, YALI0_C09889g, YALI0_C10054g, YALI0_C10135g, YALI0_C10208g, YALI0_C10450g, YALI0_C10670g, YALI0_C10923g, YALI0_C11253g, YALI0_C12408g, YALI0_C12518g, YALI0_C13728g, YALI0_C13970g, YALI0_C14344g,
YALI0_C14388g, YALI0_C14608g, YALI0_C14630g, YALI0_C14674g, YALI0_C15004g, YALI0_C15268g, YALI0_C15488g, YALI0_C15785g, YALI0_C16929g, YALI0_C16951g, YALI0_C17061g, YALI0_C17105g, YALI0_C17875g, YALI0_C18029g, YALI0_C18249g, YALI0_C18263g, YALI0_C18293g, YALI0_C19239g, YALI0_C19283g, YALI0_C19558g, YALI0_C19646g, YALI0_C19844g, YALI0_C19943g, YALI0_C20265g, YALI0_C20295g,
YALI0_C20471g, YALI0_C20691g, YALI0_C20713g, YALI0_C20801g, YALI0_C21274g, YALI0_C21516g, YALI0_C21912g, YALI0_C22143g, YALI0_C22363g, YALI0_C22594g, YALI0_C22660g, YALI0_C22924g, YALI0_C23474g, YALI0_C23661g, YALI0_C23705g, YALI0_C23815g, YALI0_D00198g, YALI0_D00671g, YALI0_D00869g, YALI0_D00979g, YALI0_D01023g, YALI0_D01221g, YALI0_D01936g, YALI0_D02761g, YALI0_D03465g,
YALI0_D03740g, YALI0_D04884g, YALI0_D05401g, YALI0_D05819g, YALI0_D05973g, YALI0_D06391g, YALI0_D06633g, YALI0_D06688g, YALI0_D06732g, YALI0_D06996g, YALI0_D07304g, YALI0_D07392g, YALI0_D07502g, YALI0_D08052g, YALI0_D08250g, YALI0_D09185g, YALI0_D09801g, YALI0_D10234g, YALI0_D10835g, YALI0_D10945g, YALI0_D11726g, YALI0_D11858g, YALI0_D11924g, YALI0_D12100g, YALI0_D12408g,
YALI0_D12661g, YALI0_D13255g, YALI0_D13266g, YALI0_D13288g, YALI0_D13530g, YALI0_D13574g, YALI0_D13992g, YALI0_D14872g, YALI0_D15906g, YALI0_D16181g, YALI0_D16247g, YALI0_D16489g, YALI0_D16929g, YALI0_D17534g, YALI0_D17578g, YALI0_D17974g, YALI0_D18084g, YALI0_D18359g, YALI0_D18568g, YALI0_D18832g, YALI0_D18854g, YALI0_D19008g, YALI0_D19184g, YALI0_D19272g, YALI0_D19756g,
YALI0_D20108g, YALI0_D20196g, YALI0_D20306g, YALI0_D22242g, YALI0_D22913g, YALI0_D22957g, YALI0_D23419g, YALI0_D24079g, YALI0_D24607g, YALI0_D24750g, YALI0_D24849g, YALI0_D24860g, YALI0_D25212g, YALI0_D25476g, YALI0_D25498g, YALI0_D25586g, YALI0_D25916g, YALI0_D26081g, YALI0_D26257g, YALI0_D26411g, YALI0_D26466g, YALI0_D26488g, YALI0_E00308g, YALI0_E00528g, YALI0_E00704g,
YALI0_E01364g, YALI0_E02266g, YALI0_E03058g, YALI0_E03300g, YALI0_E03872g, YALI0_E04048g, YALI0_E04851g, YALI0_E04961g, YALI0_E05577g, YALI0_E06611g, YALI0_E06787g, YALI0_E07766g, YALI0_E07788g, YALI0_E07898g, YALI0_E07920g, YALI0_E08008g, YALI0_E08074g, YALI0_E08085g, YALI0_E08382g, YALI0_E08492g, YALI0_E09086g, YALI0_E09603g, YALI0_E10197g, YALI0_E10395g, YALI0_E10659g,
YALI0_E11330g, YALI0_E11627g, YALI0_E13442g, YALI0_E13860g, YALI0_E14256g, YALI0_E14729g, YALI0_E14971g, YALI0_E16533g, YALI0_E16863g, YALI0_E17589g, YALI0_E17611g, YALI0_E18007g, YALI0_E18161g, YALI0_E18194g, YALI0_E18568g, YALI0_E18700g, YALI0_E18722g, YALI0_E18942g, YALI0_E19294g, YALI0_E19426g, YALI0_E19789g, YALI0_E19899g, YALI0_E19943g, YALI0_E20229g, YALI0_E20251g,
YALI0_E20273g, YALI0_E20845g, YALI0_E20999g, YALI0_E21560g, YALI0_E22088g, YALI0_E22462g, YALI0_E22550g, YALI0_E22572g, YALI0_E23320g, YALI0_E23430g, YALI0_E23452g, YALI0_E23650g, YALI0_E23859g, YALI0_E23925g, YALI0_E24541g, YALI0_E24563g, YALI0_E24849g, YALI0_E25113g, YALI0_E25179g, YALI0_E25201g, YALI0_E25223g, YALI0_E25443g, YALI0_E25784g, YALI0_E25828g, YALI0_E25845g,
YALI0_E26059g, YALI0_E26279g, YALI0_E27093g, YALI0_E27181g, YALI0_E27225g, YALI0_E27247g, YALI0_E28292g, YALI0_E28548g, YALI0_E28622g, YALI0_E28831g, YALI0_E29271g, YALI0_E29315g, YALI0_E29777g, YALI0_E31108g, YALI0_E31757g, YALI0_E33561g, YALI0_E33583g, YALI0_E33671g, YALI0_E33715g, YALI0_E33737g, YALI0_E34221g, YALI0_E34463g, YALI0_E34771g, YALI0_F00308g, YALI0_F00440g,
YALI0_F00462g, YALI0_F00946g, YALI0_F01100g, YALI0_F01518g, YALI0_F01672g, YALI0_F01947g, YALI0_F02959g, YALI0_F03113g, YALI0_F03432g, YALI0_F03498g, YALI0_F03619g, YALI0_F03685g, YALI0_F03751g, YALI0_F03905g, YALI0_F04081g, YALI0_F04598g, YALI0_F05104g, YALI0_F05170g, YALI0_F05390g, YALI0_F05786g, YALI0_F05984g, YALI0_F06336g, YALI0_F06380g, YALI0_F06974g, YALI0_F07535g,
YALI0_F08063g, YALI0_F08085g, YALI0_F08129g, YALI0_F08855g, YALI0_F09075g, YALI0_F09097g, YALI0_F09119g, YALI0_F09878g, YALI0_F10175g, YALI0_F10241g, YALI0_F10373g, YALI0_F10824g, YALI0_F10857g, YALI0_F10901g, YALI0_F11429g, YALI0_F11517g, YALI0_F11539g, YALI0_F11627g, YALI0_F11803g, YALI0_F12089g, YALI0_F12595g, YALI0_F12925g, YALI0_F13013g, YALI0_F13299g, YALI0_F13937g,
YALI0_F13981g, YALI0_F14113g, YALI0_F14729g, YALI0_F15037g, YALI0_F15411g, YALI0_F15653g, YALI0_F17270g, YALI0_F17446g, YALI0_F17578g, YALI0_F17732g, YALI0_F17996g, YALI0_F18304g, YALI0_F18326g, YALI0_F18348g, YALI0_F19030g, YALI0_F19052g, YALI0_F19118g, YALI0_F19536g, YALI0_F19734g, YALI0_F19822g, YALI0_F19844g, YALI0_F20174g, YALI0_F20922g, YALI0_F21285g, YALI0_F21384g,
YALI0_F21428g, YALI0_F21659g, YALI0_F21703g, YALI0_F21857g, YALI0_F22011g, YALI0_F22099g, YALI0_F22121g, YALI0_F22561g, YALI0_F22825g, YALI0_F23067g, YALI0_F23199g, YALI0_F24189g, YALI0_F24981g, YALI0_F25619g, YALI0_F25707g, YALI0_F25839g, YALI0_F25993g, YALI0_F26521g, YALI0_F26763g, YALI0_F26961g, YALI0_F27005g, YALI0_F27203g, YALI0_F27731g, YALI0_F28303g, YALI0_F28325g,
YALI0_F29711g, YALI0_F30789g, YALI0_F31020g, YALI0_F31097g, YALI0_F32131g

RNA-seq - wt vs TF deletion mutant (indirect evidence; PMID 31321487). Strain PO1a. Condition: YNDC7 medium. Genes positively regulated (457):
YALI0_A00110g, YALI0_A00176g, YALI0_A00374g, YALI0_A01441g, YALI0_A02783g, YALI0_A03421g, YALI0_A03597g, YALI0_A04609g, YALI0_A07106g, YALI0_A07249g, YALI0_A07447g, YALI0_A07601g, YALI0_A07755g, YALI0_A08195g, YALI0_A08360g, YALI0_A08558g, YALI0_A09086g, YALI0_A09108g, YALI0_A09768g, YALI0_A10681g, YALI0_A10703g, YALI0_A11077g, YALI0_A11561g, YALI0_A12111g, YALI0_A12573g,
YALI0_A12705g, YALI0_A14256g, YALI0_A14564g, YALI0_A14861g, YALI0_A14883g, YALI0_A15103g, YALI0_A15125g, YALI0_A17666g, YALI0_A17919g, YALI0_A18381g, YALI0_A18524g, YALI0_A19250g, YALI0_A19360g, YALI0_A19536g, YALI0_A19580g, YALI0_A19646g, YALI0_A20130g, YALI0_A20174g, YALI0_A20548g, YALI0_A20812g, YALI0_A20834g, YALI0_A21120g, YALI0_A21153g, YALI0_A21175g, YALI0_B00154g,
YALI0_B01210g, YALI0_B02200g, YALI0_B03542g, YALI0_B03575g, YALI0_B04488g, YALI0_B05434g, YALI0_B05456g, YALI0_B05874g, YALI0_B06094g, YALI0_B06105g, YALI0_B06248g, YALI0_B06688g, YALI0_B08118g, YALI0_B08228g, YALI0_B09009g, YALI0_B09031g, YALI0_B09163g, YALI0_B09361g, YALI0_B09383g, YALI0_B09955g, YALI0_B10087g, YALI0_B10109g, YALI0_B10384g, YALI0_B11286g, YALI0_B11902g,
YALI0_B12188g, YALI0_B12606g, YALI0_B12738g, YALI0_B13662g, YALI0_B13838g, YALI0_B14201g, YALI0_B14685g, YALI0_B15290g, YALI0_B15466g, YALI0_B15488g, YALI0_B16324g, YALI0_B16522g, YALI0_B16676g, YALI0_B16874g, YALI0_B17160g, YALI0_B17204g, YALI0_B18656g, YALI0_B18744g, YALI0_B19184g, YALI0_B19206g, YALI0_B19228g, YALI0_B19492g, YALI0_B19602g, YALI0_B19756g, YALI0_B19866g,
YALI0_B20064g, YALI0_B20306g, YALI0_B20812g, YALI0_B21582g, YALI0_B21626g, YALI0_B21846g, YALI0_B22220g, YALI0_B22462g, YALI0_B22484g, YALI0_B22506g, YALI0_B22748g, YALI0_B22990g, YALI0_B23452g, YALI0_C00110g, YALI0_C00451g, YALI0_C00627g, YALI0_C00649g, YALI0_C00869g, YALI0_C01089g, YALI0_C01199g, YALI0_C01485g, YALI0_C02981g, YALI0_C03135g, YALI0_C03608g, YALI0_C04048g,
YALI0_C04158g, YALI0_C04279g, YALI0_C04301g, YALI0_C04389g, YALI0_C04411g, YALI0_C04455g, YALI0_C04477g, YALI0_C04730g, YALI0_C04774g, YALI0_C05511g, YALI0_C05731g, YALI0_C06259g, YALI0_C06424g, YALI0_C06460g, YALI0_C06578g, YALI0_C07744g, YALI0_C08096g, YALI0_C08184g, YALI0_C08220g, YALI0_C08228g, YALI0_C08349g, YALI0_C08473g, YALI0_C08855g, YALI0_C08965g, YALI0_C09240g,
YALI0_C09284g, YALI0_C09658g, YALI0_C09680g, YALI0_C10208g, YALI0_C10311g, YALI0_C11033g, YALI0_C11165g, YALI0_C12232g, YALI0_C12496g, YALI0_C12518g, YALI0_C13926g, YALI0_C14586g, YALI0_C14630g, YALI0_C14674g, YALI0_C15004g, YALI0_C15268g, YALI0_C15345g, YALI0_C15400g, YALI0_C15488g, YALI0_C16148g, YALI0_C16621g, YALI0_C17061g, YALI0_C17303g, YALI0_C17567g, YALI0_C18029g,
YALI0_C18475g, YALI0_C18491g, YALI0_C19239g, YALI0_C19558g, YALI0_C19800g, YALI0_C19943g, YALI0_C20053g, YALI0_C20295g, YALI0_C20471g, YALI0_C20647g, YALI0_C20691g, YALI0_C20713g, YALI0_C20801g, YALI0_C20823g, YALI0_C21087g, YALI0_C21516g, YALI0_C21538g, YALI0_C21758g, YALI0_C21912g, YALI0_C22363g, YALI0_C22836g, YALI0_C23452g, YALI0_C23474g, YALI0_C23518g, YALI0_C23705g,
YALI0_D00154g, YALI0_D00363g, YALI0_D00627g, YALI0_D00781g, YALI0_D00869g, YALI0_D01001g, YALI0_D01221g, YALI0_D01243g, YALI0_D01694g, YALI0_D01716g, YALI0_D02189g, YALI0_D03179g, YALI0_D04114g, YALI0_D04136g, YALI0_D04180g, YALI0_D04851g, YALI0_D05379g, YALI0_D06149g, YALI0_D06479g, YALI0_D06864g, YALI0_D06996g, YALI0_D07656g, YALI0_D07722g, YALI0_D08140g, YALI0_D08206g,
YALI0_D08360g, YALI0_D08580g, YALI0_D09042g, YALI0_D09185g, YALI0_D09383g, YALI0_D09801g, YALI0_D10549g, YALI0_D10681g, YALI0_D10835g, YALI0_D10879g, YALI0_D10945g, YALI0_D11088g, YALI0_D11858g, YALI0_D12100g, YALI0_D13574g, YALI0_D14872g, YALI0_D15026g, YALI0_D15136g, YALI0_D15422g, YALI0_D15664g, YALI0_D15906g, YALI0_D15928g, YALI0_D16181g, YALI0_D16489g, YALI0_D17292g,
YALI0_D17512g, YALI0_D17688g, YALI0_D18106g, YALI0_D18249g, YALI0_D18381g, YALI0_D18722g, YALI0_D18898g, YALI0_D19316g, YALI0_D19602g, YALI0_D21593g, YALI0_D21670g, YALI0_D22869g, YALI0_D23595g, YALI0_D24101g, YALI0_D24277g, YALI0_D25586g, YALI0_D25828g, YALI0_D25872g, YALI0_D25938g, YALI0_D26323g, YALI0_D27148g, YALI0_E00528g, YALI0_E00726g, YALI0_E01210g, YALI0_E01408g,
YALI0_E01804g, YALI0_E02266g, YALI0_E03124g, YALI0_E03388g, YALI0_E03872g, YALI0_E04268g, YALI0_E04334g, YALI0_E04510g, YALI0_E04532g, YALI0_E04664g, YALI0_E05203g, YALI0_E06105g, YALI0_E06149g, YALI0_E06171g, YALI0_E06567g, YALI0_E06611g, YALI0_E06743g, YALI0_E06809g, YALI0_E07139g, YALI0_E07205g, YALI0_E07766g, YALI0_E07964g, YALI0_E08008g, YALI0_E08756g, YALI0_E08932g,
YALI0_E08969g, YALI0_E09372g, YALI0_E09911g, YALI0_E10175g, YALI0_E10329g, YALI0_E10417g, YALI0_E10659g, YALI0_E10879g, YALI0_E11627g, YALI0_E12045g, YALI0_E12309g, YALI0_E12331g, YALI0_E13552g, YALI0_E13882g, YALI0_E14366g, YALI0_E14729g, YALI0_E16038g, YALI0_E16973g, YALI0_E17589g, YALI0_E17765g, YALI0_E18524g, YALI0_E18700g, YALI0_E18722g, YALI0_E18766g, YALI0_E18898g,
YALI0_E19250g, YALI0_E19360g, YALI0_E19789g, YALI0_E20229g, YALI0_E20251g, YALI0_E20471g, YALI0_E20823g, YALI0_E22044g, YALI0_E22374g, YALI0_E22396g, YALI0_E22440g, YALI0_E22627g, YALI0_E23023g, YALI0_E23925g, YALI0_E24673g, YALI0_E24695g, YALI0_E25113g, YALI0_E25223g, YALI0_E25443g, YALI0_E25828g, YALI0_E25982g, YALI0_E26763g, YALI0_E27181g, YALI0_E27247g, YALI0_E27654g,
YALI0_E28336g, YALI0_E28371g, YALI0_E28548g, YALI0_E28699g, YALI0_E29271g, YALI0_E29315g, YALI0_E30305g, YALI0_E30679g, YALI0_E30767g, YALI0_E30987g, YALI0_E31108g, YALI0_E31559g, YALI0_E31603g, YALI0_E31889g, YALI0_E32065g, YALI0_E32329g, YALI0_E32659g, YALI0_E32967g, YALI0_E33561g, YALI0_E33583g, YALI0_E34067g, YALI0_E34199g, YALI0_E34221g, YALI0_F00308g, YALI0_F00330g,
YALI0_F00990g, YALI0_F01518g, YALI0_F01584g, YALI0_F01606g, YALI0_F01628g, YALI0_F01650g, YALI0_F01947g, YALI0_F03113g, YALI0_F03795g, YALI0_F05016g, YALI0_F06380g, YALI0_F06974g, YALI0_F07040g, YALI0_F07062g, YALI0_F07128g, YALI0_F07535g, YALI0_F08085g, YALI0_F08129g, YALI0_F08165g, YALI0_F08327g, YALI0_F08349g, YALI0_F08701g, YALI0_F09031g, YALI0_F09097g, YALI0_F09119g,
YALI0_F09691g, YALI0_F10131g, YALI0_F10197g, YALI0_F11297g, YALI0_F11803g, YALI0_F11913g, YALI0_F12683g, YALI0_F13013g, YALI0_F13343g, YALI0_F13805g, YALI0_F14685g, YALI0_F14707g, YALI0_F15675g, YALI0_F15983g, YALI0_F17160g, YALI0_F17270g, YALI0_F17446g, YALI0_F17754g, YALI0_F18326g, YALI0_F19030g, YALI0_F19316g, YALI0_F19822g, YALI0_F19844g, YALI0_F19888g, YALI0_F21109g,
YALI0_F21285g, YALI0_F21428g, YALI0_F21450g, YALI0_F21659g, YALI0_F21703g, YALI0_F21857g, YALI0_F21923g, YALI0_F22011g, YALI0_F22033g, YALI0_F22847g, YALI0_F23067g, YALI0_F23177g, YALI0_F25003g, YALI0_F25333g, YALI0_F25465g, YALI0_F25707g, YALI0_F25839g, YALI0_F26543g, YALI0_F26565g, YALI0_F26785g, YALI0_F26961g, YALI0_F26983g, YALI0_F27005g, YALI0_F27027g, YALI0_F27445g,
YALI0_F28193g, YALI0_F28325g, YALI0_F29227g, YALI0_F30063g, YALI0_F30107g, YALI0_F30789g, YALI0_F31229g

RNA-seq - wt vs TF overexpression (indirect evidence; PMID 31321487). Strain PO1a. Condition: YNDC7 medium. Genes negatively regulated (170):
YALI0_A01089g, YALI0_A02416g, YALI0_A02423g, YALI0_A05027g, YALI0_A06974g, YALI0_A09933g, YALI0_A10747g, YALI0_A16379g, YALI0_A17020g, YALI0_A17281g, YALI0_A17831g, YALI0_A19888g, YALI0_A19910g, YALI0_A20174g, YALI0_A21373g, YALI0_B00924g, YALI0_B02409g, YALI0_B02684g, YALI0_B04114g, YALI0_B04202g, YALI0_B06413g, YALI0_B13948g, YALI0_B16126g, YALI0_B18194g, YALI0_B18392g,
YALI0_B19800g, YALI0_B22198g, YALI0_B23122g, YALI0_C03443g, YALI0_C03465g, YALI0_C03564g, YALI0_C04158g, YALI0_C04884g, YALI0_C05621g, YALI0_C06171g, YALI0_C06237g, YALI0_C06325g, YALI0_C06347g, YALI0_C07634g, YALI0_C07656g, YALI0_C10010g, YALI0_C11968g, YALI0_C13794g, YALI0_C14762g, YALI0_C15092g, YALI0_C15237g, YALI0_C15466g, YALI0_C15719g, YALI0_C15741g, YALI0_C17237g,
YALI0_C18475g, YALI0_C18481g, YALI0_C19096g, YALI0_C20060g, YALI0_C20066g, YALI0_C21362g, YALI0_C22000g, YALI0_C22341g, YALI0_C22394g, YALI0_C23298g, YALI0_C23617g, YALI0_C23859g, YALI0_D00132g, YALI0_D00429g, YALI0_D00451g, YALI0_D01287g, YALI0_D02167g, YALI0_D06754g, YALI0_D08118g, YALI0_D08338g, YALI0_D09333g, YALI0_D09339g, YALI0_D09889g, YALI0_D09933g, YALI0_D12386g,
YALI0_D15114g, YALI0_D15158g, YALI0_D15334g, YALI0_D15400g, YALI0_D18194g, YALI0_D19140g, YALI0_D19382g, YALI0_D20482g, YALI0_D20526g, YALI0_D22352g, YALI0_D22638g, YALI0_D23727g, YALI0_D23947g, YALI0_D24816g, YALI0_D25630g, YALI0_D25872g, YALI0_D25894g, YALI0_D26818g, YALI0_D27236g, YALI0_E00264g, YALI0_E02024g, YALI0_E02343g, YALI0_E02354g, YALI0_E03740g, YALI0_E05203g,
YALI0_E05665g, YALI0_E06589g, YALI0_E07051g, YALI0_E07205g, YALI0_E07271g, YALI0_E07293g, YALI0_E07535g, YALI0_E10417g, YALI0_E11517g, YALI0_E13508g, YALI0_E14487g, YALI0_E14707g, YALI0_E17325g, YALI0_E17545g, YALI0_E17787g, YALI0_E18480g, YALI0_E18546g, YALI0_E20647g, YALI0_E20779g, YALI0_E22264g, YALI0_E22286g, YALI0_E27203g, YALI0_E27896g, YALI0_E27962g, YALI0_E28259g,
YALI0_E29975g, YALI0_E31031g, YALI0_E32637g, YALI0_E32967g, YALI0_E33429g, YALI0_E34441g, YALI0_E34749g, YALI0_E35046g, YALI0_F00682g, YALI0_F00880g, YALI0_F01320g, YALI0_F02046g, YALI0_F02211g, YALI0_F02233g, YALI0_F02255g, YALI0_F04169g, YALI0_F05720g, YALI0_F11121g, YALI0_F12287g, YALI0_F12463g, YALI0_F16753g, YALI0_F16896g, YALI0_F17820g, YALI0_F18788g, YALI0_F20834g,
YALI0_F22187g, YALI0_F22693g, YALI0_F22803g, YALI0_F23551g, YALI0_F24409g, YALI0_F24431g, YALI0_F25289g, YALI0_F25509g, YALI0_F25553g, YALI0_F26213g, YALI0_F26917g, YALI0_F27577g, YALI0_F27621g, YALI0_F28193g, YALI0_F29359g, YALI0_F29909g, YALI0_F29975g, YALI0_F30239g, YALI0_F30327g, YALI0_F30899g

RNA-seq - wt vs TF deletion mutant (indirect evidence; PMID 31321487). Strain PO1a. Condition: YNDC7 medium. Genes negatively regulated (126):
YALI0_A01485g, YALI0_A02629g, YALI0_A03817g, YALI0_A04873g, YALI0_A06435g, YALI0_A09559g, YALI0_A12353g, YALI0_A13013g, YALI0_A15576g, YALI0_A15906g, YALI0_A16379g, YALI0_A17020g, YALI0_A17281g, YALI0_A18425g, YALI0_A18964g, YALI0_A19888g, YALI0_A19910g, YALI0_A21373g, YALI0_B00924g, YALI0_B04510g, YALI0_B05478g, YALI0_B06138g, YALI0_B06776g, YALI0_B07117g, YALI0_B07403g,
YALI0_B10846g, YALI0_B12760g, YALI0_B13948g, YALI0_B18194g, YALI0_B18392g, YALI0_B18986g, YALI0_B19008g, YALI0_B19778g, YALI0_B19976g, YALI0_B21142g, YALI0_B21318g, YALI0_B21450g, YALI0_B21472g, YALI0_B21780g, YALI0_C04235g, YALI0_C05621g, YALI0_C05753g, YALI0_C07656g, YALI0_C11968g, YALI0_C13420g, YALI0_C15785g, YALI0_C16885g, YALI0_C16995g, YALI0_C19305g, YALI0_C19888g,
YALI0_C20977g, YALI0_C21252g, YALI0_C22000g, YALI0_C22748g, YALI0_C23298g, YALI0_C23859g, YALI0_D00451g, YALI0_D01111g, YALI0_D04092g, YALI0_D05819g, YALI0_D05973g, YALI0_D06501g, YALI0_D06754g, YALI0_D09229g, YALI0_D09889g, YALI0_D09933g, YALI0_D15114g, YALI0_D17578g, YALI0_D18964g, YALI0_D19140g, YALI0_D20526g, YALI0_D22352g, YALI0_D23617g, YALI0_D23947g, YALI0_D25630g,
YALI0_D27236g, YALI0_E00264g, YALI0_E00748g, YALI0_E01562g, YALI0_E02024g, YALI0_E02112g, YALI0_E03740g, YALI0_E05665g, YALI0_E07744g, YALI0_E14487g, YALI0_E14707g, YALI0_E15862g, YALI0_E18348g, YALI0_E18634g, YALI0_E19030g, YALI0_E19943g, YALI0_E22286g, YALI0_E23859g, YALI0_E25003g, YALI0_E26499g, YALI0_E31757g, YALI0_E34265g, YALI0_E34672g, YALI0_E34749g, YALI0_E34925g,
YALI0_F00682g, YALI0_F01210g, YALI0_F01320g, YALI0_F02211g, YALI0_F03498g, YALI0_F04169g, YALI0_F05390g, YALI0_F05720g, YALI0_F10527g, YALI0_F11011g, YALI0_F11341g, YALI0_F13607g, YALI0_F13937g, YALI0_F21197g, YALI0_F22187g, YALI0_F22561g, YALI0_F24167g, YALI0_F24409g, YALI0_F25619g, YALI0_F25729g, YALI0_F28765g, YALI0_F29909g, YALI0_F29975g, YALI0_F30657g, YALI0_F31867g,
YALI0_F32065g
